One subsystem of OptFlux repository model iAbaylyiV4, a genome-scale metabolic model of Acinetobacter baylyi ADP1: 2 reactions and 2 genes.
The model file names no subsystems; reactions are grouped by the subsystem or pathway that their identifiers have in BiGG, VMH, KEGG or MetaCyc, so a group may be only a fragment of its pathway.

1. aspartate racemase
   l-aspartate ⇌ d-aspartate  (cytosol)
   Genes: cuyB

2. 1-pyrroline-5-carboxylate dehydrogenase
   l-delta1-pyrroline-5-carboxylate + nad + 2 h2o → l-glutamate + nadh  (cytosol)
   Genes: putA

Genes: cuyB, putA

Subsystem: Alanine, aspartate and glutamate metabolism